Reaction: all-trans-hexaprenyl-diphosphate diphosphate-lyase (beta-hexaprene-forming)
KEGG reaction R11854

Equation
all-trans-Hexaprenyl diphosphate <=> beta-Hexaprene + Diphosphate

Compounds
* Diphosphate (C00013, H4P2O7)
* all-trans-Hexaprenyl diphosphate (C01230, C30H52O7P2)
* beta-Hexaprene (C21717)

Substrate-product pairs
* all-trans-Hexaprenyl diphosphate / beta-Hexaprene (RC00637)

Enzymes
* beta-geranylfarnesene synthase (EC 4.2.3.188)

Cross-references
* RHEA: 54507
